difficidin synthase DfnD
KEGG ortholog K25849
Symbol: dfnD
